Organism: Homo sapiens

Regulation collected from pathway and interaction resources:
ADRM1+PSMA1+PSMA2+PSMA3+PSMA4+PSMA5+PSMA6+PSMA7+PSMB1+PSMB2+PSMB3+PSMB4+PSMB5+PSMB6+PSMB7+PSMC1+PSMC2+PSMC3+PSMC4+PSMC5+PSMC6+PSMD1+PSMD11+PSMD12+PSMD13+PSMD14+PSMD2+PSMD3+PSMD4+PSMD6+PSMD7+PSMD8+SEM1 complex inhibits [this complex] [SIGNOR; PMID 15571818]

Target: S+UBC
Identifier: complex of P0CG48_P59594